yoyC to bshB2 operon
Bacillus subtilis 168, SubtiWiki

Genes in order:
1. yoyC (BSU_19479): unknown
2. yojF (BSU_19470): unknown
3. bshB2 (BSU_19460): N-acetylglucosamin-malate deacetylase

Sigma factor: sigA
Activated by: spx
